Identification of Epigenetically Altered Genes in Sporadic Amyotrophic Lateral Sclerosis
Identification of Epigenetically Altered Genes in Sporadic Amyotrophic Lateral Sclerosis. Claudia Figueroa-Romero, et al. PLoS One. 2012;7(12):e52672. PMC3530456, F5

Literature-derived information for potential associations among the concordant epigenes was obtained using Genomatix Pathway System (GePS). Among the 112 concordant epigenes, 53 genes were co-cited at least once in PubMed abstracts at sentence-level (solid lines) or abstract-level (dashed lines). These epigenes were grouped by their representative biological role: immune response (dark pink), antigen presentation (light pink), tumor/suppressor related (green), extracellular matrix repair (yellow), and others (gray). Neuronal development-related genes are enclosed by a square. The epigenes with more than 5 connections to other genes are enlarged. A diamond-shape represents a transcription factor.

Candidate Homo sapiens genes, from OCR of the figure and alias matching: PLSCR1, RAET1E, LILRB3, CLEC4A, LILRB4, MLC1, TCF7, FMO1, TNFSF10, PLCB4, TYRP1, RUNX3, DMBT1, GPNMB, PSAP, IKZF1, SLC11A1, AXL, TREM2, CTNND2, CCR1, CEBPB, TXNIP, MSX2, FURIN, NRN1, FGFR1, IGSF6, LSP1, FRAT1, PEG10, FGF18, H19, LUM, NNAT, SLC26A4, GJB2, BCAS1, DAB2, LINGO2, PLXDC2, KCNC4, KCNJ12, FBP1, PFKM, MPPED2
